Relations of Homo sapiens MIR3665 in Comparative Toxicogenomics Database, through Pathway Commons

MIR3665 is affected by Lactic Acid [PMID 30851411]; chromium(6+) [PMID 35101437]; potassium bromate [PMID 30559759]; valproic acid [PMID 29154799].